FTH1P7 (Homo sapiens): relations recorded in Comparative Toxicogenomics Database

FTH1P7 is affected by aristolochic acid A [PMID 33212167]; chloropicrin [PMID 26352163]; cobalt dichloride [PMID 19320972]; methylparaben [PMID 31745603]; sodium arsenite [PMID 34032870]; temozolomide [PMID 31758290].